Caption: Proposed biosynthetic pathway of sterols in diatoms. Transcript sequences (Red = S. marinoi; Blue = C. cryptica) are in agreement with Table and deposited under accession code SRP108217 and PRJNA561910. Red square = mammal sterols; Green square = phytosterols.
Paper: Diatoms synthesize sterols by inclusion of animal and fungal genes in the plant pathway. Carmela Gallo, et al. Sci Rep. 2020;10:4204. PMC7060231, Figure 6
Pathway figure: Proposed biosynthetic pathway of sterols in diatoms
